Wwtr1 (WW domain containing transcription regulator 1)
Mus musculus, TRRUST v2

Content: regulatory links found by sentence-based text mining and checked by hand

Activated targets (3):
- Glis3 (GLIS family zinc finger 3): PMID 19273592
- Ofd1 (OFD1, centriole and centriolar satellite protein): PMID 17251353
- Tsc1 (TSC complex subunit 1): PMID 17251353

Targets, direction not stated (1):
- Zeb1 (zinc finger E-box binding homeobox 1): PMID 20207963
